Identifying Novel Actionable Targets in Colon Cancer
Identifying Novel Actionable Targets in Colon Cancer. Maria Grazia Cerrito, et al. Biomedicines. 2021 May;9(5):579. PMC8160963, F3

Signaling pathway activated downstream of the TGFBR in CRC. Upon binding the TGFB1 dimer, TGF-beta receptor type-2 (TGFBR2) promotes its dimerization with TGFBR1, resulting in transphosphorylation of TGFBR1. Activated TGFBR1 phosphorylates and activates receptor-regulated SMADs R-SMADs, SMAD2 and SMAD3, thus promoting the trimerization with a co-SMAD (SMAD4). SMAD7 is an inhibitory SMAD (I-SMAD) that can bind to TGFBR1 competing with SMAD2/3 for the catalytic site of phosphorylation, thus preventing the phosphorylation of SMAD2/3. In addition, SMAD7 can promote dephosphorylation/inactivation of TGFBR1 or boost ubiquitination and proteasome-mediated degradation of TGFBR1. Activated SMAD complex enters the nucleus, where it binds DNA directly or indirectly, via other transcription factors, and regulates gene expression, both positively and negatively. SMAD4 inactivation has been reported to correlate with CRC tumor progression, development and distant metastasis. Moreover, its reduced expression or loss was associated with poor survival and prognosis in patients with CRC. In addition, loss of SMAD4 in CRC patients conferred resistance to chemotherapy drugs, such as 5-fluorouracil (5-FU) []. Loss-of-function mutations have been found in approximately 10–35% of patients with CRC []. Moreover, some studies reported absent, or reduced SMAD4 expression in 66% of CRC samples from patients analyzed [,,,,,,].

Possible Homo sapiens genes, matched automatically to the figure's text: TGFBR1, SMAD7, SMAD2, SMAD3, SMAD4
Possible Mus musculus genes, matched automatically to the figure's text: Tgfbr1, Smad7, Tgfbr2, Smad2, Smad3, Smad4
